Ortholog: phosphoribosyl-ATP pyrophosphohydrolase / phosphoribosyl-AMP cyclohydrolase / histidinol dehydrogenase
KEGG ortholog K14152
Symbol: HIS4
EC: 3.6.1.31, 3.5.4.19, 1.1.1.23

## Reactions catalysed
* L-Histidinol + 2 NAD+ + H2O <=> L-Histidine + 2 NADH + 2 H+ (R01158)
* L-Histidinal + H2O + NAD+ <=> L-Histidine + NADH + H+ (R01163)
* L-Histidinol + NAD+ <=> L-Histidinal + NADH + H+ (R03012)
* 1-(5-Phospho-D-ribosyl)-ATP + H2O <=> Phosphoribosyl-AMP + Diphosphate (R04035)
* Phosphoribosyl-AMP + H2O <=> 5-(5-Phospho-D-ribosylaminoformimino)-1-(5-phosphoribosyl)-imidazole-4-carboxamide (R04037)

## Pathways
* Histidine metabolism (map00340)
* Metabolic pathways (map01100)
* Biosynthesis of secondary metabolites (map01110)
* Biosynthesis of amino acids (map01230)

## Modules
* Histidine biosynthesis, PRPP => histidine (M00026)

## Functional classification
* Enzymes > 1. Oxidoreductases > 1.1  Acting on the CH-OH group of donors > 1.1.1  With NAD+ or NADP+ as acceptor > 1.1.1.23  histidinol dehydrogenase
* Enzymes > 3. Hydrolases > 3.5  Acting on carbon-nitrogen bonds, other than peptide bonds > 3.5.4  In cyclic amidines > 3.5.4.19  phosphoribosyl-AMP cyclohydrolase
* Enzymes > 3. Hydrolases > 3.6  Acting on acid anhydrides > 3.6.1  In phosphorus-containing anhydrides > 3.6.1.31  phosphoribosyl-ATP diphosphatase

## Genes in model organisms
* Saccharomyces cerevisiae (budding yeast): HIS4
* Schizosaccharomyces pombe (fission yeast): his2

## Cross-references
* COG: COG0140 COG0139 COG0141
* GO: 0004636 0004635 0004399

## References
* Donahue TF et al. The nucleotide sequence of the HIS4 region of yeast. Gene 18:47-59 (1982) PMID:7049842
